hopZ1a
Pseudomonas syringae pv. syringae, iPTMnet

Note: the organism is that of the substrates

Substrates (acetylation sites) (1):
- hopZ1a: K289 (UniProt); PMID 22319451
